GRAIL and Otub1 regulation by the mTOR pathway controls naïve CD4 T cell proliferation
GRAIL: A unique mediator of CD4 T lymphocyte unresponsiveness. Chan C. Whiting, et al. FEBS J. ;278(1):47-58. PMC3058357, F3

GRAIL and Otub1 regulation by the mTOR pathway controls naïve CD4 T cell proliferation. (left panel) Productive activation of naive CD4 T cells leading to proliferation comes about through TCR engagement (signal 1) and CD28 costimulation (signal 2); IL-2 production, signaling through the IL-2R leading to phosphorylation of Akt and activation of mTOR, expression of Otub1 protein, and subsequent GRAIL degradation, allowing proliferation to occur. (Right panel) Three independent mechanisms that block mTOR activation result in inhibition of naïve T cell proliferation. CTLA4-Ig blocks CD28 costimulation, does not allow IL-2 production, thus prevents Akt phosphorylation, mTOR is inactive, and Otub1 protein is absent, leading to the maintenance of GRAIL, inhibiting proliferation. Anti-IL-2 blocks IL-2R engagement, thus preventing Akt phosphorylation, mTOR is inactive, and Otub1 protein is absent, leading to the maintenance of GRAIL, inhibiting proliferation. Rapamycin blocks the activity of mTOR, prevents protein expression of Otub1, leading to the maintenance of GRAIL, inhibiting proliferation.

Candidate Homo sapiens genes, from OCR of the figure and alias matching: MTOR, CD28, IL2
Candidate Mus musculus genes, from OCR of the figure and alias matching: Mtor, Cd28, Il2
